Pentose and glucuronate interconversion in Paraburkholderia phytofirmans (strain DSM 17436 / LMG 22146 / PsJN) (Burkholderia phytofirmans)

Class: Carbohydrate metabolism

Member: Mannonate dehydratase, gene uxuA (Bphyt_5748), UniProt B2TGB8, EC 4.2.1.8
  D-mannonate = 2-dehydro-3-deoxy-D-gluconate + H2O [RHEA:20097]
  Cofactors: Fe(2+), Mn(2+)
  Evidence for the pathway: by sequence model
